EC 5.2.1.6: furylfuramide isomerase

Reaction catalysed:
- (E)-2-(2-furyl)-3-(5-nitro-2-furyl)acrylamide = (Z)-2-(2-furyl)-3-(5-nitro-2-furyl)acrylamide
Class: Isomerases (EC 5.-.-.-) > Cis-trans-isomerases (EC 5.2.-.-) > Cis-trans isomerases (EC 5.2.1.-)
Rhea reactions: (E)-2-(2-furyl)-3-(5-nitro-2-furyl)acrylamide = (Z)-2-(2-furyl)-3-(5-nitro-2-furyl)acrylamide (RHEA:21848)
